Functional roles, each with the reactions it catalyses.

Ribokinase (EC 2.7.1.15)
  ATP + D-Ribose <=> ADP + H+ + ribose-5-phosphate (rxn00772)
  ADP + H+ + deoxyribose-5-phosphate <=> ATP + Thyminose (rxn01987)
Phosphopentomutase (EC 5.4.2.7)
  Ribose 1-phosphate <=> ribose-5-phosphate (rxn00778)
  deoxyribose-1-phosphate <=> deoxyribose-5-phosphate (rxn01986)
Purine nucleoside phosphorylase (EC 2.4.2.1)
  Phosphate + Adenosine <=> Adenine + Ribose 1-phosphate (rxn01138)
  Phosphate + Inosine <=> HYXN + Ribose 1-phosphate (rxn01358)
  Phosphate + Deoxyguanosine <=> Guanine + deoxyribose-1-phosphate (rxn01446)
  Phosphate + Guanosine <=> Guanine + Ribose 1-phosphate (rxn01548)
  Phosphate + N-Ribosylnicotinamide <=> H+ + Nicotinamide + Ribose 1-phosphate (rxn01646)
  Phosphate + Nicotinate D-ribonucleoside <=> H+ + Niacin + Ribose 1-phosphate (rxn01647)
  Phosphate + Xanthosine <=> XAN + Ribose 1-phosphate (rxn01649)
  Phosphate + Deoxyuridine <=> Uracil + deoxyribose-1-phosphate (rxn01799)
  Phosphate + Deoxyadenosine <=> Adenine + deoxyribose-1-phosphate (rxn01859)
  Phosphate + Deoxyinosine <=> HYXN + deoxyribose-1-phosphate (rxn01985)
Pyrimidine-nucleoside phosphorylase (EC 2.4.2.2)
  Phosphate + Uridine <=> Uracil + Ribose 1-phosphate (rxn01366)
  Phosphate + Cytidine <=> Cytosine + Ribose 1-phosphate (rxn01648)
  Phosphate + Deoxyuridine <=> Uracil + deoxyribose-1-phosphate (rxn01799)
Deoxyribose-phosphate aldolase (EC 4.1.2.4)
  deoxyribose-5-phosphate <=> Acetaldehyde + Glyceraldehyde3-phosphate (rxn00784)
Thymidine phosphorylase (EC 2.4.2.4)
  Phosphate + Thymidine <=> Thymine + deoxyribose-1-phosphate (rxn01146)
Nucleoside permease NupC
  H+ [outside] + Cytidine [outside] <=> H+ [inside] + Cytidine [inside] (rxn05198)
  H+ [outside] + Uridine [outside] <=> H+ [inside] + Uridine [inside] (rxn05199)
  H+ [outside] + Thymidine [outside] <=> H+ [inside] + Thymidine [inside] (rxn05200)
  H+ [outside] + Deoxycytidine [outside] <=> H+ [inside] + Deoxycytidine [inside] (rxn05205)
  H+ [outside] + Inosine [outside] <=> H+ [inside] + Inosine [inside] (rxn05316)
  H+ [outside] + Deoxyadenosine [outside] <=> H+ [inside] + Deoxyadenosine [inside] (rxn05317)
  H+ [outside] + Adenosine [outside] <=> H+ [inside] + Adenosine [inside] (rxn05318)
  H+ [outside] + Deoxyuridine [outside] <=> H+ [inside] + Deoxyuridine [inside] (rxn09685)
  H+ [outside] + Deoxyinosine [outside] <=> H+ [inside] + Deoxyinosine [inside] (rxn09687)
  H+ [outside] + Deoxyguanosine [outside] <=> H+ [inside] + Deoxyguanosine [inside] (rxn09688)

Name of this SEED subsystem: Deoxyribose and Deoxynucleoside Catabolism
Class: Carbohydrates > Monosaccharides